USP15: pathway-derived functional interactions
Reactome functional interaction network. Organism: Homo sapiens.

- USP15 is functionally linked, without direction, to [same complex, shared input] RPS27A, SMAD7, TGFB1, TGFBR1, TGFBR2, UBA52, UBB, UBC.
- USP15 is functionally linked, without direction, to [same complex] KEAP1, SMAD1, SMAD2, SMAD3, SMURF2.